Regulon: AgaR regulon
Organism: Streptococcus gordonii str. Challis substr. CH1
Source: RegPrecise 3
Regulator type: Transcription factor
Regulation mode: repressor
Size: 6 genes in 2 operons
Method: comparative genomics reconstruction; positions are relative to the first gene's start codon
Biological process: N-acetylgalactosamine utilization
Effector: N-acetylgalactosamine
Regulator family: GntR/Others
Regulator locus tag: SGO_0042
Regulog: AgaR - Streptococcaceae

Regulated operons:
Operon agaR
  Site: TTAATTAATATAATAACATT at -107 (score 5.6)
  agaR (SGO_0042): N-acetylgalactosamine utilization transcriptional regulator AgaR, GntR family
Operon bgaC-gadV-gadW-gadE-gadF
  Site: AATGTTATTATATTAATTAA at -67 (score 5.6)
  bgaC (SGO_0043): Beta-galactosidase (EC 3.2.1.23)
  gadV (SGO_0044): Predicted galactosamine disaccharide-specific PTS system, IIB component (EC 2.7.1.69)
  gadW (SGO_0045): Predicted galactosamine disaccharide-specific PTS system, IIC component (EC 2.7.1.69)
  gadE (SGO_0046): Predicted galactosamine disaccharide-specific PTS system, IID component (EC 2.7.1.69)
  gadF (SGO_0047): Predicted galactosamine disaccharide-specific PTS system, IIA component (EC 2.7.1.69)
